acyl-coenzyme A thioesterase 13
KEGG ortholog K17362
Symbol: ACOT13
EC: 3.1.2.-

[Genes in model organisms]
- Homo sapiens (human): ACOT13
- Mus musculus (house mouse): Acot13
- Drosophila melanogaster (fruit fly): CG16985, CG16986
- Caenorhabditis elegans (nematode): C25H3.14, C25H3.3, F42H10.6
- Arabidopsis thaliana (thale cress): AT1G04290, AT1G52191, AT2G29590
- Rattus norvegicus (rat): Acot13
- Schizosaccharomyces pombe (fission yeast): the13
- Oryza sativa japonica (Japanese rice): 136356129, 4324995, 4325880, 4343167
- Pseudomonas aeruginosa PAO1: PA0474
